Pias4 (MGI:MGI:2136940)
Organism: Mus musculus
Type: Gene Ontology causal activity model

Annotated activities:
- Pias4 has DNA binding [direct assay: PMID 11731474]
- Pias4 has SUMO transferase activity [direct assay: PMID 11731474]
- Pias4 acts causally upstream of or within negative regulation of transcription by RNA polymerase II [direct assay: PMID 11731474]
- Pias4 acts causally upstream of or within protein sumoylation [direct assay: PMID 11731474]
- Pias4 acts causally upstream of or within cell surface receptor signaling pathway via JAK-STAT [sequence alignment: PMID 10854042]
- Pias4 acts causally upstream of or within negative regulation of tumor necrosis factor-mediated signaling pathway (occurs in keratinocyte) [mutant phenotype: PMID 20054338]
- Pias4 acts causally upstream of or within positive regulation of intrinsic apoptotic signaling pathway in response to DNA damage [direct assay: PMID 16816390]
- Pias4 has protein binding; input Rela; occurs in keratinocyte [physical interaction: PMID 20054338]
- Pias4 has protein binding; input Tbp [physical interaction: PMID 16522640]
- Pias4 has protein binding; input Lef1 [physical interaction: PMID 11731474]
- Pias4 has transcription corepressor activity [sequence alignment: PMID 10854042]
Other statements:
- Pias4 (located in nuclear matrix) [direct assay: PMID 11731474]
- Pias4 (located in nucleoplasm) [direct assay: PMID 16162816]